MNXR163074: Transport of TrpIleTrp, Extracellular

Reaction: PMF [side 1] + Trp-Ile-Trp [side 1] = PMF [side 2] + Trp-Ile-Trp [side 2]
Mass and charge balanced. Transport between compartments.

The same reaction in each source database:
- BiGG TRPILETRPt (Transport of TrpIleTrp, Extracellular): H+ [cytosol] + Tryptophanyl-Isoleucyl-Tryptophan [cytosol] = H+ [extracellular] + Tryptophanyl-Isoleucyl-Tryptophan [extracellular]
